Pathway figure: Efficient Nazarov Cyclization/Wagner-Meerwein Rearrangement Terminated by a Cu(II)-Promoted Oxidation: Synthesis of 4-Alkylidene Cyclopentenones
Paper: Efficient Nazarov Cyclization/Wagner-Meerwein Rearrangement Terminated by a Cu(II)-Promoted Oxidation: Synthesis of 4-Alkylidene Cyclopentenones. David Lebœuf, et al. Chemistry. ;19(15):10.1002/chem.201203396. PMC3887475, S3
Possible Homo sapiens genes, matched automatically to the figure's text: CUL4A, CUL3, CUL1, CUL4B, CUL5, CUL7, CUL2

Caption: When we conducted further studies to test whether the oxidation pathway could be generalized, we found that cyclopentenones with exocyclic double bonds could be obtained in good yields from several other substrates with electron-withdrawing aromatic substituents (62–92% yield; ). The isomerization of the C1–C2 olefin of 9 was also observed by 1H NMR during its conversion to 10 (, Entry 1). Interestingly, substrates 13 and 15 were transformed into products 14 and 16 exclusively (, Entries 3 and 4). The stereochemistry of compound 14 was assigned by NOE analysis. The result obtained with substrate 17 was initially surprising (, Entry 5). We did not observe a second [1,2]-phenyl shift, as might be expected based on the result shown in . The result may be understood by comparing intermediates 4 and 4’ (). The C5 to C1 phenyl shift is probably hindered by the C2 phenyl in 4’, whereas in 4, the C2 phenyl is not in a position to impede the second [1,2] phenyl shift. Lastly, when substrate 19 was refluxed with one equivalent of tBuBox-Cu(SbF6)2 in an open vessel, oxidation product cyclopentenone 20 was obtained (, Entry 6). In this case, the use of (MeCN)5Cu(SbF6)2 as promoter led to the exclusive formation of the classical Nazarov cycloadduct.
